Organism: Homo sapiens
Source: CORUM
Cell line: HEK293 cells
Purification: coimmunoprecipitation
Reference: PMID 23446637

Subunits (2):
- CEP290 (centrosomal protein 290): Centrosomal protein of 290 kDa
- IQCB1 (IQ motif containing B1): IQ calmodulin-binding motif-containing protein 1

Complex: CEP290-IQCB1 complex
Synonyms: CEP290-NPHP5 complex
Functions: centrosome; cilium assembly
